Regulon: Rex regulon
Organism: Lactococcus lactis subsp. cremoris SK11
Source: RegPrecise 3
Regulator type: Transcription factor
Regulation mode: repressor
Size: 6 genes in 6 operons
Method: comparative genomics reconstruction; positions are relative to the first gene's start codon
Biological process: Energy metabolism
Effector: NADH
Regulator family: Rex
Regulator locus tag: LACR_1156
Regulog: Rex - Streptococcaceae

Regulated operons:
Operon pgk
  Site: TTGTGATATAATTAACCT at -91 (score 4.5)
  pgk (LACR_0248): Phosphoglycerate kinase (EC 2.7.2.3)
Operon pncB
  Site: TTGTAGTATAAAAAACAT at -218 (score 4)
  pncB (LACR_1202): Nicotinate phosphoribosyltransferase (EC 2.4.2.11)
Operon rex
  Site: TTGATAAAATTATCACAA at -74 (score 5.3)
  rex (LACR_1156): Redox-sensitive transcriptional regulator Rex, Rex family
Operon ldh
  Site: TTGTTGAAAAGATTATAT at -63 (score 4.1)
  ldh (LACR_1455): L-lactate dehydrogenase (EC 1.1.1.27)
Operon adhE
  Sites: TTGTAAATTTCATCACAA at -101 (score 5); TTGTTAAACTATTCACGT at -58 (score 4.7); AAGTGAATGAAATCACAA at -34 (score 4.5)
  adhE (LACR_2457): Alcohol dehydrogenase (EC 1.1.1.1), Fe-dependent; Acetaldehyde dehydrogenase (EC 1.2.1.10)
Operon eno
  Site: TTGAAAAATCTTTCAAAA at -80 (score 4.4)
  eno (LACR_0668): Enolase (EC 4.2.1.11)
